Terpenoid biosynthesis in Penicillium polonicum

Class: Secondary metabolite biosynthesis

Member: Highly reducing polyketide synthase verA, gene verA, UniProt A0A1V6NYI6, EC 2.3.1.-
  Cofactors: pantetheine 4'-phosphate
  Function: Highly reducing polyketide synthase (HR-PKS); part of the gene cluster that mediates the biosynthesis of the neurotoxin verrucosidin, a methylated alpha-pyrone polyketide that inhibits oxidative phosphorylation in mitochondria and thereby causes neurological diseases (PubMed:34093475). The carbon backbone of verrucosidin is synthesized by the HR-PKS verA, and further modified by the other verrucodidin cluster enzymes (Probable).
  Evidence for the pathway: experimental (PMID:34093475)
Member: Methyltransferase verB, gene verB, UniProt A0A1V6NVX3, EC 2.1.1.-
  Function: Methyltransferase; part of the gene cluster that mediates the biosynthesis of the neurotoxin verrucosidin, a methylated alpha-pyrone polyketide that inhibits oxidative phosphorylation in mitochondria and thereby causes neurological diseases (PubMed:34093475). The carbon backbone of verrucosidin is synthesized by the HR-PKS verA, and further modified by the other verrucodidin cluster enzymes (Probable).
  Evidence for the pathway: curator inference (PMID:34093475)
Member: FAD-dependent monooxygenase verC1, gene verC1, UniProt A0A1V6NWP3, EC 1.-.-.-
  Location: Membrane; Multi-pass membrane protein
  Function: FAD-dependent monooxygenase; part of the gene cluster that mediates the biosynthesis of the neurotoxin verrucosidin, a methylated alpha-pyrone polyketide that inhibits oxidative phosphorylation in mitochondria and thereby causes neurological diseases (PubMed:34093475). The carbon backbone of verrucosidin is synthesized by the HR-PKS verA, and further modified by the other verrucodidin cluster enzymes (Probable).
  Evidence for the pathway: curator inference (PMID:34093475)
Member: FAD-dependent monooxygenase verC2, gene verC2, UniProt A0A1V6NZ11, EC 1.-.-.-
  Cofactors: FAD
  Location: Membrane; Single-pass membrane protein
  Function: FAD-dependent monooxygenase; part of the gene cluster that mediates the biosynthesis of the neurotoxin verrucosidin, a methylated alpha-pyrone polyketide that inhibits oxidative phosphorylation in mitochondria and thereby causes neurological diseases (PubMed:34093475). The carbon backbone of verrucosidin is synthesized by the HR-PKS verA, and further modified by the other verrucodidin cluster enzymes (Probable).
  Evidence for the pathway: curator inference (PMID:34093475)
Member: Acyl-CoA N-acyltransferase verG, gene verG, UniProt A0A1V6NXN7, EC 2.3.1.-
  Function: Acyl-CoA N-acyltransferase; part of the gene cluster that mediates the biosynthesis of the neurotoxin verrucosidin, a methylated alpha-pyrone polyketide that inhibits oxidative phosphorylation in mitochondria and thereby causes neurological diseases (PubMed:34093475). The carbon backbone of verrucosidin is synthesized by the HR-PKS verA, and further modified by the other verrucodidin cluster enzymes (Probable).
  Evidence for the pathway: curator inference (PMID:34093475)
Member: Cytochrome P450 monooxygenase verH, gene verH, UniProt A0A1V6NWJ0, EC 1.-.-.-
  Cofactors: heme
  Location: Membrane; Single-pass membrane protein
  Function: Cytochrome P450 monooxygenase; part of the gene cluster that mediates the biosynthesis of the neurotoxin verrucosidin, a methylated alpha-pyrone polyketide that inhibits oxidative phosphorylation in mitochondria and thereby causes neurological diseases (PubMed:34093475). The carbon backbone of verrucosidin is synthesized by the HR-PKS verA, and further modified by the other verrucodidin cluster enzymes (Probable).
  Evidence for the pathway: curator inference (PMID:34093475)
Member: Terpene cyclase verU1, gene verU1, UniProt A0A1V6NYL5, EC 5.4.99.-
  Location: Membrane; Multi-pass membrane protein
  Function: Terpene cyclase; part of the gene cluster that mediates the biosynthesis of the neurotoxin verrucosidin, a methylated alpha-pyrone polyketide that inhibits oxidative phosphorylation in mitochondria and thereby causes neurological diseases (PubMed:34093475). The carbon backbone of verrucosidin is synthesized by the HR-PKS verA, and further modified by the other verrucodidin cluster enzymes (Probable).
  Evidence for the pathway: curator inference (PMID:34093475)
Member: Verrucosidin biosynthesis cluster protein U2, gene verU2, UniProt A0A1V6NYZ6
  Function: Part of the gene cluster that mediates the biosynthesis of the neurotoxin verrucosidin, a methylated alpha-pyrone polyketide that inhibits oxidative phosphorylation in mitochondria and thereby causes neurological diseases (PubMed:34093475). The carbon backbone of verrucosidin is synthesized by the HR-PKS verA, and further modified by the other verrucodidin cluster enzymes (Probable).
  Evidence for the pathway: curator inference (PMID:34093475)
Member: Verrucosidin biosynthesis cluster protein U3, gene verU3, UniProt A0A1V6NYM5
  Function: Part of the gene cluster that mediates the biosynthesis of the neurotoxin verrucosidin, a methylated alpha-pyrone polyketide that inhibits oxidative phosphorylation in mitochondria and thereby causes neurological diseases (PubMed:34093475). The carbon backbone of verrucosidin is synthesized by the HR-PKS verA, and further modified by the other verrucodidin cluster enzymes (Probable).
  Evidence for the pathway: curator inference (PMID:34093475)
